Fatty Acids, Nonesterified
Macaca mulatta, Comparative Toxicogenomics Database, MeSH D005230

Interactions in context:
- 3-Hydroxybutyric Acid inhibits the reaction [[Niacin results in decreased abundance of Fatty Acids, Nonesterified] which results in increased secretion of GH1 protein] (PMID 1890151)
- [Niacin results in decreased abundance of Fatty Acids, Nonesterified] which results in increased secretion of GH1 protein (PMID 1890151)
- Oleic Acid inhibits the reaction [[Niacin results in decreased abundance of Fatty Acids, Nonesterified] which results in increased secretion of GH1 protein] (PMID 1890151)
